Data on one enzyme class from the literature (BRENDA)
Reaction: UDP-D-xylose + [(1->4)-beta-D-xylan]n = UDP + [(1->4)-beta-D-xylan]n+1

Bailey, R.W.; Hassid, W.Z. Xylan synthesis from uridine-diphosphate-D-xylose by particulate preparations from immature corncobs (1966), Proc. Natl. Acad. Sci. USA, 56, 1586-1593.
Organisms: Zea mays
Substrates and products: UDP-D-xylose + (1,4-beta-D-xylan)n -> UDP + (1,4-beta-D-xylan)n+1
Inhibitors (-): AMP; GMP; UDP; UMP; UTP
Source tissue: cob (immature)
pH optimum: 6.5-7.2 (crude extract)
Temperature optimum: 25 °C (assay at)
Stability: sucrose, 0.4 M, stabilizes enzyme in crude extracts

Suzuki, K.; Ingold, E.; Suguyama, M.; Komamine, A. Xylan synthase activity in isolated mesophyll cells of Zinnia elegans durind differentiation to treachery elements (1991), Plant Cell Physiol., 32, 303-306.
Organisms: Zinnia elegans
Substrates and products: UDP-D-xylose + (1,4-beta-D-xylan)n -> UDP + (1,4-beta-D-xylan)n+1
Source tissue: mesophyll (differentiating into tracheary elements)

Ben-Arie, R.; Ordin, L.; Kindinger, J.I. Cell-free xylan synthesizing enzyme system from Avena sativa (1973), Plant Cell Physiol., 14, 427-434.
Organisms: Avena sativa
Substrates and products: UDP-D-xylose + (1,4-beta-D-xylan)n -> UDP + (1,4-beta-D-xylan)n+1 (product: with high substrate concentration or prolonged incubation, three polysaccharides other than neutral xylan are synthesized, one of these is apparently a glycolipid, and the other two are apparently glucuronoxylans)
Source tissue: seedling

Bolwell, G.P.; Northcote, D.H. Arabinan synthase and xylan synthase activities of Phaseolus vulgaris. Subcellular localization and possible mechanism of action (1983), Biochem. J., 210, 497-507.
Organisms: Phaseolus vulgaris

Odzuck, W.; Kauss, H. Biosynthesis of pure araban and xylan (1972), Phytochemistry, 11, 2489-2494.
Organisms: Vigna mungo
Substrates and products: UDP-D-xylose + (1,4-beta-D-xylan)n -> UDP + (1,4-beta-D-xylan)n+1
Metals and ions: no requirement for divalent metal ion
Source tissue: shoot

Bolwell, G.P.; Northcote, D.H. Induction by growth factors of polysaccharide synthases in bean cell suspension cultures (1983), Biochem. J., 210, 509-515.
Organisms: Phaseolus vulgaris
Natural substrates and products: UDP-D-xylose + (1,4-beta-D-xylan)n -> UDP + (1,4-beta-D-xylan)n+1 (formation of hemicellulose of cell wall)
Substrates and products: UDP-D-xylose + (1,4-beta-D-xylan)n -> UDP + (1,4-beta-D-xylan)n+1
Localisation: membrane (bound)
Source tissue: cell suspension culture

Dalessandro, G.; Northcote, D.H. xylan synthetase activity in differentiated xylem cells of sycamore trees (Acer pseudoplatasnus) (1981), Planta, 151, 53-60.
Organisms: Acer pseudoplatanus
Natural substrates and products: UDP-D-xylose + (1,4-beta-D-xylan)n -> UDP + (1,4-beta-D-xylan)n+1 (catalyzes synthesis of the xylan main chain during the biogenesis of the plant cell wall)
Substrates and products: UDP-D-xylose + (1,4-beta-D-xylan)n -> UDP + (1,4-beta-D-xylan)n+1
Metals and ions: Mg2+ (stimulates, Mg2+ more effective than Mn2+); Mn2+ (stimulates, Mg2+ more effective than Mn2+)
Activators (+): no requirement for detergent
KM: 0.4 mM for UDP-D-xylose
Localisation: membrane (associated)
Source tissue: xylem (differentiated)
Storage: -15°C, 50% inactivation of particulate system after 4-5 days; 0°C, inactivation of particulate system after 2 days; storage in liquid N2 keeps activity of particulate system constant over a period of 30 days

Dalessandro, G.; Northcote, D.H. Increase of xylan synthetase activity during xylem differentiation of the vascular cambium of sycamore and poplar trees (1981), Planta, 151, 61-67.
Organisms: Acer pseudoplatanus, Populus x canadensis
Natural substrates and products: UDP-D-xylose + (1,4-beta-D-xylan)n -> UDP + (1,4-beta-D-xylan)n+1 (catalyzes synthesis of the xylan main chain during the biogenesis of the plant cell wall) [Populus x canadensis, Acer pseudoplatanus]
Substrates and products: UDP-D-xylose + (1,4-beta-D-xylan)n -> UDP + (1,4-beta-D-xylan)n+1 [Populus x canadensis, Acer pseudoplatanus]
Inhibitors (-): ADP [Acer pseudoplatanus]; CDPcholine [Acer pseudoplatanus]; CMP [Acer pseudoplatanus]; GMP [Acer pseudoplatanus]; UDP [Acer pseudoplatanus]; UMP [Acer pseudoplatanus]; UTP [Acer pseudoplatanus]
Localisation: membrane (bound) [Populus x canadensis, Acer pseudoplatanus]
Source tissue: cambium [Populus x canadensis, Acer pseudoplatanus]; xylem (differentiating) [Populus x canadensis, Acer pseudoplatanus]; xylem (differentiated) [Populus x canadensis, Acer pseudoplatanus]

Baydoun, E.A.H.; Waldron, K.W.; Brett, C.T. The interaction of xylosyltransferase and glucuronyltransferase involved in glucuronoxylan synthesis in pea (Pisum sativum) epicotyls (1989), Biochem. J., 257, 853-858.
Organisms: Pisum sativum
Substrates and products: UDP-D-xylose + (1,4-beta-D-xylan)n -> UDP + (1,4-beta-D-xylan)n+1
Inhibitors (-): UDP-D-glucuronic acid
Source tissue: epicotyl

Baydoun, E.A.H.; Brett, C.T. Distribution of xylosyltransferases and glucuronyltransferase within the Golgi apparatus in etiolated pea (Pisum sativum L.) epicotyls (1997), J. Exp. Bot., 48, 1209-1214.
Organisms: Pisum sativum
Localisation: Golgi apparatus
Source tissue: epicotyl (etiolated plants)

Gregory, A.C.E.; Smith, C.; Kerry, M.E.; Wheatley, E.R.; Bolwell, G.P. Comparative subcellular immunolocation of polypeptides associated with xylan and callose synthases in French bean (Phaseolus vulgaris) during secondary wall formation (2002), Phytochemistry, 59, 249-259.
Organisms: Phaseolus vulgaris
Localisation: Golgi apparatus
Source tissue: xylem (developing)

Kerry, M.E.; Gregory, A.C.E.; Bolwell, G.P. Differential behaviour of four plant polysaccharide synthases in the presence of organic solvents (2001), Phytochemistry, 57, 1055-1060.
Organisms: Phaseolus vulgaris
Application: biotechnology enzyme activity is hardly affected by addition of organic solvents

Urahara, T.; Tsuchiya, K.; Kotake, T.; Tohno-oka, T.; Komae, K.; Kawada, N.; Tsumuraya, Y. A beta-(1->4)-xylosyltransferase involved in the synthesis of arabinoxylans in developing barley endosperms (2004), Physiol. Plant., 122, 169-180.
Organisms: Hordeum vulgare
Natural substrates and products: metabolic flux control and alterations during light reduction
Substrates and products: substrate specificity; pyridylaminated beta-(1,4)-xylotriose + UDP-D-xylose -> pyridylaminated beta-(1,4)-xylotetraose + UDP; UDP-D-xylose + (1,4-beta-D-xylan)7 -> UDP + (1,4-beta-D-xylan)8; UDP-D-xylose + (1,4-beta-D-xylan)8 -> UDP + (1,4-beta-D-xylan)9; UDP-D-xylose + (1,4-beta-D-xylan)9 -> UDP + (1,4-beta-D-xylan)10; UDP-D-xylose + (1,4-beta-D-xylan)n -> UDP + (1,4-beta-D-xylan)n+1 (substrate are e.g. higher xylooligosaccharide or xylans from different sources, chain elongation by formation of beta(1,4)-linkages, xylooligosaccharide substrates can be pyrimidylaminated or derivatized with 2-aminopyridine at their reducing ends and still serve as substrates, substrate can contain single 4-O-methyl-glucuronic acid residues); UDP-D-xylose + 4-O-methyl-glucuronoxylan -> UDP + ?; UDP-D-xylose + arabinoxylan -> UDP + ?
Metals and ions: Mg2+ (enzyme requires Mg2+ or Mn2+ for activity, activates); Mn2+ (enzyme requires Mg2+ or Mn2+ for activity, high activation at 5 mM MnCl2)
Activators (+): 3-[(3-cholamidopropyl)dimethylammonio]-1-propanesulfonate (i.e. CHAPS, slight activation); Brij-35 (slight activation); enzyme requires detergents for activity; Triton X-100 (high activation at 0.5%); Triton X-102; Tween 20; Zwittergent 3-16
Inhibitors (-): Al3+; Ca2+; Cu2+; Fe3+; Hg2+; n-octyl-beta-D-glucoside (50% inhibition); sodium cholate (complete inhibition); sodium deoxycholate (complete inhibition); Zn2+
KM: 2.1 mM for pyridylaminated beta-(1,4)-xylotriose (pH 6.8, 20°C)
Specific activity: 0.000075-0.0004 µmol/min/mg (xylan polymers); 0.002 µmol/min/mg (xyloseoligosaccharides)
Localisation: membrane; microsome
Source tissue: endosperm (enzyme activity varies according to developmental stage of the endosperm, overview); no activity in mature seeds, no correlation between enzyme activity and xylan content in cell walls of different cultivars
pH optimum: 6.8
Temperature optimum: 20 °C
Purification: preparation of microsomal fraction

Orfila, C.; S?rensen, S.O.; Harholt, J.; Geshi, N.; Crombie, H.; Truong, H.N.; Reid, J.S.; Knox, J.P.; Scheller, H.V. QUASIMODO1 is expressed in vascular tissue of Arabidopsis thaliana inflorescence stems, and affects homogalacturonan and xylan biosynthesis (2005), Planta, 222, 613-622.
Organisms: Arabidopsis thaliana
Localisation: membrane (microsomal membrane); microsome (microsomal membrane)
Source tissue: stem (beta-1,4-D-xylan synthase is reduced by about 40% in qua1-1 stems relative to wild type)

Lee, C.; ONeill, M.A.; Tsumuraya, Y.; Darvill, A.G.; Ye, Z. The irregular xylem9 mutant is deficient in xylan xylosyltransferase activity (2007), Plant Cell Physiol., 48, 1624-1634.
Organisms: Arabidopsis thaliana
Natural substrates and products: xylosyltransferase (XylT) activity, biosynthesis of xylan, a major component of dicot wood
Substrates and products: synthesis of xylooligosaccharides from Xyl(6)-anthranilic acid by XylT activity in microsomal fractions of stems from irx9 mutant plants: after up to 5 h mixture of Xyl(7) to Xyl(9) only, Xyl(7) predominates; synthesis of xylooligosaccharides from Xyl(6)-anthranilic acid by XylT activity in microsomal fractions of stems from wild-type plants: after 2 h Xyl(7) to Xyl(9) predominate, after 5 h increased proportion of Xyl(10) to Xyl(12); Xyl(1)-anthranilic acid is not acceptor for XylT activity in microsomal fractions of stems from wild-type plants; Xyl(2)-anthranilic acid is a weak acceptor for XylT activity in microsomal fractions of stems from wild-type plants; Xyl(3)-anthranilic acid to Xyl(6)-anthranilic acid are readily accepted by XylT activity in microsomal fractions of stems from wild-type plants; Xyl(4)-anthranilic acid is acceptor for synthesis of xylooligosaccharides of sizes from Xyl(5) to Xyl(11) by XylT activity in microsomal fractions of stems from wild-type plants within 2 h, prolonged incubation time (5-8 h) leads to increased proportion of Xyl(9) to Xyl(11) but not to synthesis of longer xylooligosaccharides; UDP-D-xylose + ((1,4-beta-D-xylooligosaccharide)n)-anthranilic acid -> UDP + ((1,4-beta-D-xylooligosaccharide)n+1)-anthranilic acid (0.1 mM UDP-xylose + 0.5 mM anthranilic acid (AA) labelled xylooligosaccharides (Xyl(2) to Xyl(6)) as acceptor, 200 microgram microsomes, 21°C, pH 6.8, in presence of 5 mM MnCl2, 1 mM dithiothreitol, 0.5% Triton X-100; product: xylooligosaccharides (up to Xyl(12)) purified by HPLC and analysed by MALDI-TOF mass spectrometry); UDP-D-xylose + (1,4-beta-D-xylooligosaccharide)n -> UDP + (1,4-beta-D-xylooligosaccharide)n+1 (0.1 mM radiolabelled UDP-D-xylose + 0.2 microgram/microlitre (1,4-beta-D-xylopyranose)6, 100 microgram microsomes, 21°C, pH 6.8, in presence of 5 mM MnCl2, 1 mM dithiothreitol, 0.5% Triton X-100, reaction dependent on time and protein concentration; product: reduction in XylT activity in microsomal fraction of stems from irx9 mutant plants compared to wild-type plants in presence of exogenous substrates can be abolished by complementation with wild-type IRX9 gene, product quantification by scintillation counting); UDP-D-xylose + (1,4-beta-D-xylopyranose)6 -> UDP + (1,4-beta-D-xylopyranose)7
Activators (+): UDP-D-glucuronic acid (30% increased XylT activity in microsomal fractions of stems from wild-type plants possibly due to increased solubility of xylooligomers)
KM: 10.6 mM for (1,4-beta-D-xylopyranose)6 (microsomal fractions of stems from wild-type plants)
Specific activity: substantial decrease in XylT activity and deficiency in elongation of xylooligosaccharides in microsomal fractions of stems from irx9 mutant plants; 0.0000218 µmol/min/mg (with respect to (1,4-beta-D-xylopyranose)6, microsomal fractions of stems from wild-type plants)
Localisation: microsome (activity in microsomal fractions enriched with Golgi marker enzyme inosin diphosphatase)
Source tissue: stem (XylT activity in microsomal fraction only in presence of exogenous Xyl(6), wild-type plant)
pH optimum: 6.5 (microsomal fractions of stems from wild-type plants)
Temperature range: 10-20 °C (microsomal fractions of stems from wild-type plants)
Purification: activity in microsomal fractions from stems, roots, leaves and seedlings, homogenized with mortar and pestle in 50 mM HEPES pH7.3, 0.4 M sucrose followed by differential centrifugation, storage at -80°C

Bernal, A.J.; Jensen, J.K.; Harholt, J.; S?rensen, S.; Moller, I.; Blaukopf, C.; Johansen, B.; de Lotto, R.; Pauly, M.; Scheller, H.V.; Willats, W.G. Disruption of ATCSLD5 results in reduced growth, reduced xylan and homogalacturonan synthase activity and altered xylan occurrence in Arabidopsis (2007), Plant J., 52, 791-802.
Organisms: Arabidopsis thaliana
Natural substrates and products: UDP-D-xylose + (1,4-beta-D-xylan)n -> UDP + (1,4-beta-D-xylan)n+1 (beta-(1,4)-xylan synthase activity, biosynthesis of xylan (major component of dicot wood))
Substrates and products: UDP-D-galacturonic acid + (1,4-beta-D-galacturonic acid)n -> UDP + (1,4-beta-D-galacturonic acid)n+1 (homogalacturonan synthase activity (substrate: galacturonic acid, GalA) decreased in absence of ATCSLD5 (ATCSLD5-1 mutant line)); UDP-D-xylose + (1,4-beta-D-xylan)n -> UDP + (1,4-beta-D-xylan)n+1 (product: precipitation of product by 70% ethanol (final concentration) in presence of wheat arabinoxylan, followed by washing and scintillation counting, control for incorporation into (1,4-beta-D-xylan) by digestion with endo-xylanase)
Specific activity: microsomal homogalacturonan synthase activity reduced in absence of ATCSLD5 (ATCSLD5-1 mutant line); microsomal xylan synthase activity reduced in absence of ATCSLD5 (ATCSLD5-1 mutant line)
Localisation: Golgi apparatus (N-terminal YFP tag (YFP-ATCSLD5), expression in Nicotiana benthamiana, confocal laser scanning, co-localisation with Golgi-marker STtmd-GFP, no co-localisation with endoplasmic reticulum (ER) marker HDEL-GFP, C-terminal fluorescent protein tag leads to mistargeting of ATCSLD5-YFP to ER)
Source tissue: cambium (cell layer of middle stem between second xylem interfasicular region and cortex corresponding to vascular cambium, ATCSLD5 promoter driven beta-glucuronidase (GUS) expression); cauline leaf (vasicular tissue, ATCSLD5 promoter driven beta-glucuronidase (GUS) expression); cotyledon (vasicular tissue, ATCSLD5 promoter driven beta-glucuronidase (GUS) expression); hypocotyl (high levels, otherwise ubiquitous (in silico analysis)); absent from flowers and siliques, ATCSLD5 promoter driven beta-glucuronidase (GUS) expression; complete loss of ATCSLD5 expression in mutant line atcsld5-1 with T-DNA homozygote insertion in first exon of ATCSLD5 gene, revealed by RT-PCR from 6-week old plants; parenchyma (weak expression in cortical and pith cells, ATCSLD5 promoter driven beta-glucuronidase (GUS) expression); phloem (weak expression, ATCSLD5 promoter driven beta-glucuronidase (GUS) expression, possibly false positive due to loading of GUS reaction products via symplastic connections); root (shorter in absence of ATCSLD5 (ATCSLD5-1 mutant line) compared to wild-type plants, severe reduction in root length in presence of cellulose synthase inhibitor isoxaben abolished by complementation with wild-type ATCSLD5); rosette leaf (vasicular tissue, ATCSLD5 promoter driven beta-glucuronidase (GUS) expression); shoot tip (high levels, otherwise ubiquitous (in silico analysis)); stem (ATCSLD5-1 mutant line: reaction product 1,4-beta-D-xylan reduction most pronounced in top portion (independent of stem hight), absent from interfasicular tissue as revealed by immunocytochemistry); stem (reaction product 1,4-beta-D-xylan detectable in top, middle and base portion, present in xylem and interfasicular tissue as revealed by immunocytochemistry, ATCSLD5 most abundant during stem elongation between day 21 and 25 (in silico analysis))
Cloning: genomic DNA from BAC clone T2I1 in (i) pGEMTeasy for expression in Escherichia coli XL1Blue and sequencing, (ii) pCAMBIA2300 for transformation in Agrobacterium tumefaciens GV3101 and floral-flip plant transformation, (iii) pCAMBIA230035SuYFP (C-terminal yellow fluorescent protein (YFP) tag) and (iv) pCAMBIA330035SYFPu (N-terminal YFP tag) for expression and subcellular localization in Nicotiana benthamiana
Purification: microsomal extraction by differential centrifugation using 50 mM HEPES-NaOH pH7.3, 400 microM sucrose, 4 mM dithiothreitol, EDTA for beta-(1,4)-xylan synthase activity measurements

Lee, C.; Zhong, R.; Ye, Z.H. Arabidopsis family GT43 members are xylan xylosyltransferases required for the elongation of the xylan backbone (2012), Plant Cell Physiol., 53, 135-143.
Organisms: Arabidopsis thaliana
Substrates and products: UDP-D-xylose + (1,4-beta-D-xylan)n -> UDP + (1,4-beta-D-xylan)n+1 (microsomes isolated from transgenic BY2 cells are tested for XylT activity using xylotetraose (Xyl4) as an acceptor and UDP-xylose as a donor. Up to five xylosyl residues with beta-(1,4)-linkages are able to be incorporated by IRX9/IRX14-expressing microsomes)
Function: metabolism (IRX9 and IRX14 are xylosyltransferases that operate cooperatively in the elongation of the xylan backbone); physiological function (microsomes isolated from cells with co-expression of IRX9 and IRX14 exhibit a high level of XylT activity toward xylooligomer acceptors, whereas those from cells with expression of IRX9 or IRX14 alone do not)
Localisation: microsome
Source tissue: stem
pH optimum: 6.8 (assay at)
Temperature optimum: 21 °C (assay at)
Cloning: heterologously expressed in tobacco BY2 cells

Lee, C.; Zhong, R.; Ye, Z. Biochemical characterization of xylan xylosyltransferases involved in wood formation in poplar (2012), Plant Signal. Behav., 7, 332-337.
Organisms: Populus trichocarpa
Substrates and products: UDP-D-xylose + xylotetraose -> ? (microsomes isolated from transgenic BY2 cells are tested for XylT activity using xylotetraose (Xyl4) as an acceptor and UDP-xylose as a donor. XylT activity can not use the xylose monomer as an acceptor. Xylosyl residues are readily transferred onto xylooligomers ranging from 2 to 6 residues, resulting in the production of xylooligosaccharides with up to 11 xylosyl residues)
KM: 5.27 mM for xylotetraose (co-substrate: UDP-D-xylose, Km determined in microsomes co-expressing PtrGT43B and PtrGT43C. pH and temperature not specified in the publication); 5.27 mM for UDP-D-xylose (co-substrate: xylotetraose, Km determined in microsomes co-expressing PtrGT43B and PtrGT43C. pH and temperature not specified in the publication); 5.9 mM for xylotetraose (co-substrate: UDP-D-xylose, Km determined in microsomes from poplar stems. pH and temperature not specified in the publication); 5.9 mM for UDP-D-xylose (co-substrate: xylotetraose, Km determined in microsomes from poplar stems. pH and temperature not specified in the publication)
Function: malfunction (microsomes from transgenic tobacco BY2 cells coexpressing PtrGT43B and PtrGT43C exhibit a high XylT activity capable of generating beta-(1,4)-linked xylooligosaccharides, whereas little XylT activity is detected in microsomes with expression of PtrGT43B or PtrGT43C alone); physiological function (PtrGT43B and PtrGT43C, are xylan XylTs involved in wood formation)
Localisation: microsome
Cloning: expressed in tobacco BY2 cells

Jensen, J.K.; Johnson, N.R.; Wilkerson, C.G. Arabidopsis thaliana IRX10 and two related proteins from psyllium and Physcomitrella patens are xylan xylosyltransferases (2014), Plant J., 80, 207-215.
Organisms: Arabidopsis thaliana, Physcomitrium patens, Plantago ovata
Natural substrates and products: UDP-D-xylose + [(1->4)-beta-D-xylan]n -> UDP + [(1->4)-beta-D-xylan]n+1 [Arabidopsis thaliana, Physcomitrium patens, Plantago ovata]
Substrates and products: no activity with UDP-glucose, UDP-arabinopyranose, or UDP-arabinofuranose [Arabidopsis thaliana, Physcomitrium patens, Plantago ovata]; UDP-D-xylose + beta-1,4-xylotetraose -> UDP + ? [Arabidopsis thaliana, Physcomitrium patens, Plantago ovata]; UDP-D-xylose + beta-1,4-xylotriose -> UDP + ? (the reaction leads to extension of the beta-1,4-xylotriose by up to five xylose residues, beta-1,4-xylotetraose, beta-1,4-xylopentose, and beta-1,4-xylohexose) [Arabidopsis thaliana, Physcomitrium patens, Plantago ovata]
Subunits: x * 76300, calculated from amino acid sequence [Plantago ovata]; x * 78700, calculated from amino acid sequence [Physcomitrium patens]
Molecular weight: 76300 Da (x * 76300, calculated from amino acid sequence) [Plantago ovata]; 78700 Da (x * 78700, calculated from amino acid sequence) [Physcomitrium patens]
Cloning: expressed in Pichia pastoris [Arabidopsis thaliana, Physcomitrium patens, Plantago ovata]
Purification: GFP-Trap A agarose resin column chromatography [Arabidopsis thaliana, Physcomitrium patens, Plantago ovata]

Jensen, J.K.; Busse-Wicher, M.; Poulsen, C.P.; Fangel, J.U.; Smith, P.J.; Yang, J.Y.; Pena, M.J.; Dinesen, M.H.; Martens, H.J.; Melkonian, M.; Wong, G.K.; Moremen, K.W.; Wilkerson, C.G.; Scheller, H.V.; Dupree, P.; Ulvskov, P.; Urbanowicz, B.R.; Harholt, J. Identification of an algal xylan synthase indicates that there is functional orthology between algal and plant cell wall biosynthesis (2018), New Phytol., 218, 1049-1060 .
Organisms: Klebsormidium flaccidum
Natural substrates and products: UDP-D-xylose + [(1->4)-beta-D-xylan]n -> UDP + [(1->4)-beta-D-xylan]n+1
Cloning: expressed in Saccharomyces cerevisiae strain YPH499 and HEK-293 cells
Purification: HisTap column chromatography

Hsieh, Y.S.Y.; Harris, P.J. Xylans of red and green algae What is known about their structures and how they are synthesized? (2019), Polymers (Basel), 11, 354 .
Organisms: Arabidopsis thaliana, Klebsormidium flaccidum
Natural substrates and products: UDP-D-xylose + [(1->4)-beta-D-xylan]n -> UDP + [(1->4)-beta-D-xylan]n+1 [Arabidopsis thaliana, Klebsormidium flaccidum]
Function: metabolism (the enzyme catalyzes the production of the backbone of 1,4-beta-D-xylans) [Arabidopsis thaliana, Klebsormidium flaccidum]

Han, W.; Fan, X.; Teng, L.; Kaczurowski, M.J.S.; Zhang, X.; Xu, D.; Yin, Y.; Ye, N. Identification, classification, and evolution of putative xylosyltransferases from algae (2019), Protoplasma, 256, 1119-1132 .
Organisms: Klebsormidium flaccidum
Natural substrates and products: UDP-D-xylose + [(1->4)-beta-D-xylan]n -> UDP + [(1->4)-beta-D-xylan]n+1

Enzyme: EC 2.4.2.24: 1,4-beta-D-xylan synthase.
Class: Transferases > Glycosyltransferases > Pentosyltransferases
Synonyms: 1,4-beta-xylan synthase, Arabidopsis thaliana cellulose synthase-like gene D family gene 5, ATCSLD5, beta-(1,4)-xylosyltransferase, EC 2.4.1.72, irregular xylem14, irregular xylem9, IRX10, IRX14, IRX9, PtrGT43B, PtrGT43C, synthase, 1,4-beta-xylan, xylan beta-1,4-xylosyltransferase, xylan synthase, xylan synthetase, xylosyltransferase, uridine diphosphoxylose-1,4-beta-xylan, XylTase
KEGG pathways: Amino sugar and nucleotide sugar metabolism
MetaCyc pathways: xylan biosynthesis
Bailey 1966, Protein: corn
Ben-Arie 1973, Protein: oat
Odzuck 1972, Protein: mung bean
Bolwell 1983b, Protein: L., cv. Canadian wonder
Dalessandro 1981a, Protein: sycamore
Dalessandro 1981b, Protein: poplar [Populus x canadensis]
Baydoun 1989, Protein: pea
Urahara 2004, Names used: beta-(1,4)-xylosyltransferase; XylTase
Lee 2007, Protein: ecotype Columbia: wild-type plant, mutant plant irx9 (T-DNA insertion (SALK_058238) in the irx9 mutant disrupts an IRX9 exon that encodes part of the putative catalytic domain), or mutant plant irx9 complemented with IRX9 wild-type protein
Lee 2007, Names used: irregular xylem9; IRX9
Bernal 2007, Protein: CSLD5 (Q9SRW9)
Bernal 2007, Names used: Arabidopsis thaliana cellulose synthase-like gene D family gene 5; ATCSLD; ATCSLD5
Lee 2012a, Protein: IRX14 (Q8L707), IRX9 (Q9ZQC6)
Lee 2012a, Names used: irregular xylem14; irregular xylem9; IRX14; IRX9
Lee 2012b, Protein: GT43C (B9HH87), GT43B (B9IJ10)
Lee 2012b, Names used: PtrGT43B; PtrGT43C
Jensen 2014, Names used: IRX10 [Arabidopsis thaliana, Physcomitrium patens, Plantago ovata]; xylan beta-1,4-xylosyltransferase [Arabidopsis thaliana, Physcomitrium patens, Plantago ovata]
Jensen 2018, Names used: 1,4-beta-xylan xylosyltransferase; beta-1,4-xylan synthase; IRX10; xylan synthase-1; Xys1
Hsieh 2019, Names used: IRX10 (irregular xylem 10) [Arabidopsis thaliana]; xylan 1,4-beta-D-xylosyltransferase [Arabidopsis thaliana, Klebsormidium flaccidum]; xylan synthase-1 [Klebsormidium flaccidum]; Xys1 [Klebsormidium flaccidum]
Han 2019, Names used: beta-1,4-XylT; IRX10L; IRX14